A KEGG ortholog group

## Reactions catalysed
Formate + Coenzyme F420 <=> CO2 + Reduced coenzyme F420 (R10797)
Coenzyme B + Coenzyme M + 2 Reduced ferredoxin + 2 CO2 + 2 H+ <=> Coenzyme M 7-mercaptoheptanoylthreonine-phosphate heterodisulfide + 2 Oxidized ferredoxin + 2 Formate (R11944)

## Pathways
Methane metabolism (map00680)
Metabolic pathways (map01100)
Microbial metabolism in diverse environments (map01120)
Carbon metabolism (map01200)

## Modules
Methanogenesis, methanol => methane (M00356)
Methanogenesis, acetate => methane (M00357)
Methanogenesis, methylamine/dimethylamine/trimethylamine => methane (M00563)
Methanogenesis, CO2 => methane (M00567)

## Functional classification
Enzymes > 1. Oxidoreductases > 1.8  Acting on a sulfur group of donors > 1.8.98  With other, known, physiological acceptors > 1.8.98.6  formate:CoB-CoM heterodisulfide,ferredoxin reductase
Enzymes > 1. Oxidoreductases > 1.17  Acting on CH or CH2 groups > 1.17.98  With other, known, physiological acceptors > 1.17.98.3  formate dehydrogenase (coenzyme F420)

The ortholog described above: formate dehydrogenase (coenzyme F420) alpha subunit
KEGG ortholog K22516
Symbol: fdhA
EC: 1.17.98.3, 1.8.98.6

## Cross-references
COG: COG3383
GO: 0043794

## References
Lupa B et al. Formate-dependent H2 production by the mesophilic methanogen Methanococcus maripaludis. Appl Environ Microbiol 74:6584-90 (2008) doi:10.1128/AEM.01455-08
Costa KC et al. VhuD facilitates electron flow from H2 or formate to heterodisulfide reductase in Methanococcus maripaludis. J Bacteriol 195:5160-5 (2013) doi:10.1128/JB.00895-13
Abdul Halim MF et al. Functionally redundant formate dehydrogenases enable formate-dependent growth in Methanococcus maripaludis. J Biol Chem 300:105550 (2024) doi:10.1016/j.jbc.2023.105550
